Type: chemical
Organism: Homo sapiens

Targets:
1. [this chemical] down-regulates KIF11 by chemical inhibition. Other

Regulator: 940929-33-9
Identifier: CID:49867937